Organism: Streptococcus pyogenes serotype M4 (strain MGAS10750)

Sub-pathway: D-glyceraldehyde 3-phosphate and acetaldehyde from 2-deoxy-alpha-D-ribose 1-phosphate
Step 1 of 2: Phosphopentomutase, gene deoB (MGAS10750_Spy0788), UniProt Q1J736, EC 5.4.2.7
  2-deoxy-alpha-D-ribose 1-phosphate = 2-deoxy-D-ribose 5-phosphate [RHEA:27658]
  alpha-D-ribose 1-phosphate = D-ribose 5-phosphate [RHEA:18793]
  Cofactors: Mn(2+)
  Location: Cytoplasm
  Function: Isomerase that catalyzes the conversion of deoxy-ribose 1-phosphate (dRib-1-P) and ribose 1-phosphate (Rib-1-P) to deoxy-ribose 5-phosphate (dRib-5-P) and ribose 5-phosphate (Rib-5-P), respectively.
  Evidence for the pathway: by sequence model
Step 2 of 2: Deoxyribose-phosphate aldolase, gene deoC (MGAS10750_Spy1643), UniProt Q1J4Z3, EC 4.1.2.4
  2-deoxy-D-ribose 5-phosphate = D-glyceraldehyde 3-phosphate + acetaldehyde [RHEA:12821]
  Location: Cytoplasm
  Function: Catalyzes a reversible aldol reaction between acetaldehyde and D-glyceraldehyde 3-phosphate to generate 2-deoxy-D-ribose 5-phosphate.
  Evidence for the pathway: by sequence model

Pathway: 2-deoxy-D-ribose 1-phosphate degradation (carbohydrate degradation) in Streptococcus pyogenes serotype M4 (strain MGAS10750).
